Type: protein
Organism: Homo sapiens

Targets:
[this protein] up-regulates mRNA_nuclear_export (phenotype) (indirect). PMID 20498086
[this protein] up-regulates the activity of NUP98 by binding. PMID 16036565
[this protein] is a component of NPC (complex). PMID 27016207

Regulator: RAE1
Identifier: P78406
Protein name: mRNA export factor RAE1